# Straboviridae exonuclease subunit 2
KEGG ortholog K26043
Symbol: gp46
EC: 3.1.11.-

Functional classification
* KEGG Orthology (KO) > Brite Hierarchies > Viral protein families > Viral proteins
* Viral proteins > dsDNA viruses (phages) > Escherichia phage

References
* Gram H and Ruger W. Genes 55, alpha gt, 47 and 46 of bacteriophage T4: the genomic organization as deduced by sequence analysis. EMBO J 4:257-64 (1985) PMID:4018026
* Kutter EM and Wiberg JS. Degradation of cytosin-containing bacterial and bacteriophage DNA after infection of Escherichia coli B with bacteriophage T4D wild type and with mutants defective in genes 46, 47 and 56. J Mol Biol 38:395-411 (1968) PMID:4305016
